fumitremorgin A biosynthetic gene cluster (FunBGCs FBGC00043)

Organism: Aspergillus fumigatus BM939
Core enzymes: NRPS, PT (DMATS), PT (DMATS)

Genes, in cluster order
- ftmA (BAH23995.1): nonribosomal peptide synthetase FtmA
- ftmC (BAH23996.1): cytochrome P450 monooxygenase FtmC
- ftmD (BAH23997.1): methyltransferase FtmD
- ftmB/ftmPT1 (BAH23998.1): DMATS-type prenyltransferase FtmB/FtmPT1
- ftmE (BAH23999.1): cytochrome P450 monooxygenase FtmE
- ftmF (BAH24000.1): 2OG-Fe(II)-dependent dioxygenase FtmF
- ftmG (BAH24001.1): cytochrome P450 monooxygenase FtmG
- ftmH (BAH24002.1): DMATS-type prenyltransferase FtmH

References: PMID 19226505, doi:10.1002/cbic.200800787